Text mining of the figure suggests these Homo sapiens genes: TLR4, TRADD, TIRAP, TRAF2, TRAF5, MYD88, MALT1, BCL10, TRAF6, TAB2, TAB3, IRAK4, IRAK1, TLR3, FADD
Text mining of the figure suggests these Mus musculus genes: Tlr4, Tradd, Tirap, Traf2, Traf5, Myd88, Malt1, Bcl10, Traf6, Tab2, Tab3, Irak4, Irak1, us, Tlr3, Fadd

Caption: Activation and regulation of canonical NF-κB pathway. a Ligation of TNFR leads to the recruitment of TRADD and interaction of the E3 ubiquitin ligases cIAP1/2, TRAF2 with the protein kinase RIP1. RIP1 then is K63-ubiquitinated and recruited to NEMO, resulting in the formation of the TAK1-IKK complex. TAK1 phosphorylates and activates IKKβ that in turn induces the phosphorylation and degradation of IκBα, allowing NF-κB dimers to translocate to the nucleus and drive the transcription of the target gene. b TCR stimulation induces canonical NF-κB activation through the CARD11/Bcl10/MALT1 (CBM) complex. Upon stimulation, CARD11 (CARMA1) is recruited and phosphorylated by PKC-θ, leading to the recruitment of Bcl10 and MALT1 to form the CBM complex. MALT1 then recruits TRAF6, which mediates K63 ubiquitination of itself and Bcl10, followed by the activation of TAK1 and IKK-mediated canonical NF-κB activation. c, d TLR and IL-1RI mediate signal transduction through MyD88. TLR4 recruits TIRAP and TRAM, which recruits MyD88 and TRIF, respectively, and IL-1RI recruits MyD88 directly. MyD88 induces the recruitment of IRAK1 and IRAK4, which further recruit TRAF6 to activate TAK complex and downstream signaling pathways. The activity of canonical NF-κB is regulated at multiple levels. The expression of A20 is activated by NF-κB, which deubiquitinates RIP1, TRAF6 and NEMO to destabilize the IKK complex. TRADD, TNF-R-associated death domain; RIP1, receptor-interacting protein 1; cIAP1/2, cellular inhibitor of apoptosis 1 and 2; TRAF2/5, TNF-R-associated factor 2 and 5; NEMO, NF-κB essential modulator; TAK1, TGF-β-activated protein kinase 1; IKKβ, inhibitor of κB(IκB) kinase β; TCR, T cell receptor; PKC-θ, protein kinase C-θ; TLR4, Toll-like receptor 4; TIRAP, Toll/IL-1 receptor adaptor protein; TRAM, TRIF-related adaptor molecule; MyD88, myeloid differentiation primary response gene 88; TRIF, TIR domain-containing adaptor inducing interferon beta; IRAK-1/4, IL-1 receptor-associated kinase 1 and 4
Paper: Targeting NF-κB pathway for the therapy of diseases: mechanism and clinical study. Hui Yu, et al. Signal Transduct Target Ther. 2020;5:209. PMC7506548, F1
Pathway figure: Activation and regulation of canonical NFKB pathway
